MNXR175038: xenobiotic-transporting ATPase

Reaction: (1R,6R)-1,2,5,5a,6,7-hexahydrophenazine-1,6-dicarboxylate [side 1] + H(+) [side 2] + ADP [side 2] + phosphate [side 2] = (1R,6R)-1,2,5,5a,6,7-hexahydrophenazine-1,6-dicarboxylate [side 2] + ATP [side 2] + H2O [side 2]
Mass and charge balanced. Transport between compartments.
Compounds:
- (1R,6R)-1,2,5,5a,6,7-hexahydrophenazine-1,6-dicarboxylate (MNXM1372573; seedM:cpd23680), C14H13N2O4, charge -1, SMILES O=C([O-])C1=CC=CC2=C1NC1CC=C[C@@H](C(=O)[O-])[C@@H]1[NH2+]2
- H(+) (MNXM1; mnx:PROTON), H, charge 1, SMILES [H+]
- ADP (MNXM40333; chebi:456216), C10H12N5O10P2, charge -3, SMILES NC1=NC=NC2=C1N=CN2[C@@H]1O[C@H](COP(=O)([O-])OP(=O)([O-])[O-])[C@@H](O)[C@H]1O
- phosphate (MNXM9; chebi:43474), HO4P, charge -2, SMILES [H]OP(=O)([O-])[O-]
- ATP (MNXM3; chebi:30616), C10H12N5O13P3, charge -4, SMILES NC1=NC=NC2=C1N=CN2[C@@H]1O[C@H](COP(=O)([O-])OP(=O)([O-])OP(=O)([O-])[O-])[C@@H](O)[C@H]1O
- H2O (WATER; mnx:WATER), H2O, charge 0, SMILES [H]O[H]
EC numbers: 3.6.3.44 (Transferred entry: 7.6.2.2)

The same reaction in each source database:
- ModelSEED rxn18735 (xenobiotic-transporting ATPase; 3.6.3.44-RXN.ce.metaexp.CPD-12990_CPD-12990; ATP phosphohydrolase (steroid-exporting); ATP phosphohydrolase (xenobiotic-exporting); MDR protein; P-glycoprotein; PDR protein; multidrug-resistance protein; pleiotropic-drug-resistance protein; steroid-transporting ATPase): H2O [inside] + ATP [inside] + (1R,6R)-1,2,5,5a,6,7-hexahydrophenazine-1,6-dicarboxylate [inside] = ADP [inside] + Phosphate [inside] + H+ [inside] + (1R,6R)-1,2,5,5a,6,7-hexahydrophenazine-1,6-dicarboxylate [outside]
